Curated chemical-gene interactions, Comparative Toxicogenomics Database
Organism: Carassius cuvieri

The compound results in increased expression of mRNA:
- MT1 (PMID 17337234)

Compound: Zinc (MeSH D015032)
